MNXR168279: tRNA (adenine(9)-N(1))-methyltransferase

Reaction: adenosine(9) in tRNA (MNXM1090067) + S-adenosyl-L-methionine (MNXM1363767) = N(1)-methyladenosine(9) in tRNA (MNXM1090068) + S-adenosyl-L-homocysteine (MNXM1102167)
Not balanced or not checked.
Compounds:
- adenosine(9) in tRNA (MNXM1090067; rheaG:10363)
- S-adenosyl-L-methionine (MNXM1363767; chebi:59789), C15H23N6O5S, charge 1, SMILES C[S+](CC[C@H]([NH3+])C(=O)[O-])C[C@H]1O[C@@H](N2C=NC3=C2N=CN=C3N)[C@H](O)[C@@H]1O
- N(1)-methyladenosine(9) in tRNA (MNXM1090068; rheaG:10364)
- S-adenosyl-L-homocysteine (MNXM1102167; chebi:57856), C14H20N6O5S, charge 0, SMILES NC1=NC=NC2=C1N=CN2[C@@H]1O[C@H](CSCC[C@H]([NH3+])C(=O)[O-])[C@@H](O)[C@H]1O
EC numbers: 2.1.1.218 (tRNA (adenine(9)-N(1))-methyltransferase)

The same reaction in each source database:
- Rhea 43148: adenosine(9) in tRNA + S-adenosyl-L-methionine = N(1)-methyladenosine(9) in tRNA + S-adenosyl-L-homocysteine + H(+)
